# SKI-SMAD3 hexameric complex

Organism: Homo sapiens

## Subunits
Ski oncogene (SKI, UniProt P12755). May play a role in terminal differentiation of skeletal muscle cells but not in the determination of cells to the myogenic lineage. Functions as a repressor of TGF-beta signaling.
Mothers against decapentaplegic homolog 3 (SMAD3, UniProt P84022). Receptor-regulated SMAD (R-SMAD) that is an intracellular signal transducer and transcriptional modulator activated by TGF-beta (transforming growth factor) and activin type 1 receptor kinases. Binds the TRE element in the promoter region of many genes that are regulated by TGF-beta and, on formation of the SMAD3/SMAD4 complex, activates transcription. Also can form a SMAD3/SMAD4/JUN/FOS complex at the AP-1/SMAD site to regulate TGF-beta-mediated transcription. Has an inhibitory effect on wound healing probably by modulating both growth and migration of primary keratinocytes and by altering the TGF-mediated chemotaxis of monocytes. This effect on wound healing appears to be hormone-sensitive. Regulator of chondrogenesis and osteogenesis and inhibits early healing of bone fractures. Positively regulates PDPK1 kinase activity by stimulating its dissociation from the 14-3-3 protein YWHAQ which acts as a negative regulator.